Data on one enzyme class from the literature (BRENDA) (part 7 of 9)
Natural substrates and products in Arabidopsis thaliana: GTP + H2O -> GDP + phosphate (the enzyme is involved in nucleocytoplasmic transport, mitotic spindle assembly and nuclear envelope formation. Nuclear import of Ran relies on a small RanGTP-binding protein, nuclear transport factor 2) [Zhao 2006]; GTP + H2O -> GDP + phosphate (Arabidopsis thaliana circadian clock is regulated by the small GTPase LIP1. LIP1 plays a unique negative role in controlling circadian light input and is required for precise entrainment of the plant) [Kevei 2007]; GTP + H2O -> GDP + phosphate (transport of precursor proteins across chloroplast membranes involves the GTPases Toc33/34 and Toc159 at the outer chloroplast envelope) [Koenig 2008]
Substrates and products in Arabidopsis thaliana: GTP + H2O -> GDP + phosphate (assay at pH 7.8, 30°C, 30 min) [Shen 2008]; GTP + H2O -> GDP + phosphate [Speth 2009]
Activators (+) in Arabidopsis thaliana: nucleoside diphosphate kinase-2 (EC 2.7.4.6) [Shen 2008]
Localisation in Arabidopsis thaliana: cytosol (the subcellular localization of LIP1 is not significantly affected by light) [Kevei 2007]; nucleus (the subcellular localization of LIP1 is not significantly affected by light) [Kevei 2007]; Golgi apparatus [Speth 2009]; plasma membrane [Speth 2009]
Source tissue in Arabidopsis thaliana: hypocotyl (epidermal cell) [Kevei 2007]; pollen (signal relay in which pollen receptor kinase AtPRK2a at the plasma membrane recruits AtRopGEF12 through its C terminus to maintain polar Rop activity in the pollen tube) [Zhang 2007b]; leaf [Speth 2009]
Variants in Arabidopsis thaliana: Q74L (the mutant is preferentially GTP bound and therefore in an active state) [Speth 2009]; S29N (the mutant is preferentially GDP bound and therefore in an inactive state) [Speth 2009]
Subunits in Arabidopsis thaliana: monomer [Koenig 2008]
Crystal structure in Arabidopsis thaliana: sitting-drop vapor-diffusion technique, structure of the GMPPNP-bound state and GMP-bound state of Toc33 GTPase [Koenig 2008]
Cloning in Arabidopsis thaliana: expression in Escherichia coli [Koenig 2008]; mutant enzymes Q47L and S29N are expressed in Arabidopsis thaliana [Speth 2009]
Natural substrates and products in Fusarium graminearum: GTP + H2O -> GDP + phosphate [Zhang 2013]
Substrates and products in Fusarium graminearum: FgRac1 interacts with the PBD domain of FgCla4 [Zhang 2013]
Function in Fusarium graminearum: evolution (the enzyme belongs to the Rho GTPase family of enzymes) [Zhang 2013]; malfunction (all single deletion mutants of the isozymes show impaired growth, particularly in conidial morphology, when compared to the wild-type progenitor. Conidia morphology of wild-type strain PH-1 and FgRHO deletion mutants, overview) [Zhang 2013]; malfunction (all single deletion mutants of the isozymes show impaired growth, particularly in conidial morphology, when compared to the wild-type progenitor. Conidia morphology of wild-type strain PH-1 and FgRHO deletion mutants, septum defect and nuclear division phenotype of DELTAFgrho4 deletion mutant, overview) [Zhang 2013]; malfunction (all single deletion mutants of the isozymes show impaired growth, particularly in conidial morphology, when compared to the wild-type progenitor. FgRac1 deletion mutants display a precocious, multi-site germ tube formation as well as hyperbranching of hyphae. Conidia morphology of wild-type strain PH-1 and FgRHO deletion mutants, overview) [Zhang 2013]; physiological function (Rho GTPases have multiple cellular and metabolic functions, including vesicular trafficking and pathogenesis, as signaling molecules in fungi. Rho GTPases are known to regulate asexual development in filamentous fungi. FgRac1 interacts with FgCla4 via its PBD domain and genetically acts upstream of FgCla4 to affect hyphal growth and conidiation. Isozyme FgRac1 is important for hyphal growth and conidiation. FgRac1 negatively controls deoxynivalenol production. FgCla4 is a downstream target of FgRac1, but is dispensable for sexual development. FgRho GTPase isozymes contribute diversely to growth, conidiogenesis, sexual reproduction, deoxynivalenol production and pathogenesis) [Zhang 2013]; physiological function (Rho GTPases have multiple cellular and metabolic functions, including vesicular trafficking and pathogenesis, as signaling molecules in fungi. Rho GTPases are known to regulate asexual development in filamentous fungi. Isozyme FgRHO1 is essential for fungal survival. FgRho GTPase isozymes contribute diversely to growth, conidiogenesis, sexual reproduction, deoxynivalenol production and pathogenesis) [Zhang 2013]; physiological function (Rho GTPases have multiple cellular and metabolic functions, including vesicular trafficking and pathogenesis, as signaling molecules in fungi. Rho GTPases are known to regulate asexual development in filamentous fungi. Isozyme FgRho3 demonstrates functions only in vegetative growth and conidiation. FgRho GTPase isozymes contribute diversely to growth, conidiogenesis, sexual reproduction, deoxynivalenol production and pathogenesis) [Zhang 2013]
Function in Fusarium graminearum: physiological function (Rho GTPases have multiple cellular and metabolic functions, including vesicular trafficking and pathogenesis, as signaling molecules in fungi. Rho GTPases are known to regulate asexual development in filamentous fungi. Rho GTPase FgRho2 is multifunctional and is involved in sexual development and pathogenesis. FgRho2 is involved in cell wall integrity. FgRho GTPase isozymes contribute diversely to growth, conidiogenesis, sexual reproduction, deoxynivalenol production and pathogenesis) [Zhang 2013]; physiological function (Rho GTPases have multiple cellular and metabolic functions, including vesicular trafficking and pathogenesis, as signaling molecules in fungi. Rho GTPases are known to regulate asexual development in filamentous fungi. The Rho GTPase FgCdc42 is multifunctional and is involved in sexual development and pathogenesis. Isozyme FgCdc42 is important for hyphal growth and conidiation. FgRho GTPase isozymes contribute diversely to growth, conidiogenesis, sexual reproduction, deoxynivalenol production and pathogenesis) [Zhang 2013]; physiological function (Rho GTPases have multiple cellular and metabolic functions, including vesicular trafficking and pathogenesis, as signaling molecules in fungi. Rho GTPases are known to regulate asexual development in filamentous fungi. The Rho GTPase FgRho4 is multifunctional and is involved in sexual development and pathogenesis. While FgRho4 is involved in cell wall integrity, and FgRho4 shows a role in nuclear division and septum formation. FgRho4 is also important for hyphal growth and conidiation. Isozyme FgRho4 plays a positive role in deoxynivalenol production. FgRho GTPase isozymes contribute diversely to growth, conidiogenesis, sexual reproduction, deoxynivalenol production and pathogenesis) [Zhang 2013]
Source tissue in Fusarium graminearum: conidium [Zhang 2013]; hypha [Zhang 2013]; mycelium [Zhang 2013]
Variants in Fusarium graminearum: C192S (FgCDC42 cDNA is amplified from cDNA of PH-1 with a site mutation C192S to ensure that FgCdc42 protein cannot be prenylated and is soluble) [Zhang 2013]; C196S (FgRAC1 cDNA is amplified from cDNA of PH-1 with a site mutation C196S to ensure that FgRac1 protein cannot be prenylated and is soluble) [Zhang 2013]; G15V/D121A (constitutively active (G15V) and dominant negative mutations (D121A) are generated in the BD-FgCdc42 background) [Zhang 2013]; G17V/D123A (constitutively active (G17V) and dominant negative mutations (D123A) are generated in the BD-FgRac1 background) [Zhang 2013]; construction of deletion mutants of the isozymes, phenotypes, overview [Zhang 2013]
Cloning in Fusarium graminearum: recombinant expression of enzyme mutants FgRac1-G17V/D123A and FgCdc42-G15V/D121A in Saccharomyces cerevisiae strain AH109 in the yeast two-hybrid assay [Zhang 2013]; recombinant expression of the enzyme [Zhang 2013]
Natural substrates and products in Escherichia coli: GTP + H2O => GDP + phosphate (unidirectional cycle in which exchange of GDP for GTP turns on a switch and GTP hydrolysis turns it off) [Bourne 1991]; GTP + H2O -> GDP + phosphate [Hwang 2012]
Substrates and products in Escherichia coli: GTP + H2O -> GDP + phosphate [Kimura 2008]; GTP + H2O -> GDP + phosphate (GTP binds to Der in a cooperative manner and the interruption of cooperative nucleotide association disrupts the interaction of Der with the 50S subunit) [Hwang 2012]
Metals and ions in Escherichia coli: Mg2+ (required, binding structure analysis) [Hwang 2012]
Activators (+) in Escherichia coli: GTPase activating protein GAP (stimulating intrinsic GTPase acitivity) [Bourne 1991]
Inhibitors (-) in Escherichia coli: 3-([(2E)-2-cyano-3-(4-methoxy-3-[(naphthalen-1-ylcarbonyl)oxy]phenyl)prop-2-enoyl]amino)benzoic acid (the compound is both biologically active against bacterial cells and a putative enzymatic inhibitor of Der GTPase homologue) [Hwang 2012]; 5-(3-chloro-4-[(3-fluorobenzyl)oxy]-5-methoxybenzyl)-1-(4-hydroxyphenyl)pyrimidine-2,4,6(1H,3H,5H)-trione [Hwang 2012]; 5-chloro-3-(2-oxo-2-(4-[3-(trifluoromethyl)phenyl]piperazin-1-yl)ethyl)-1H-indole-2-carboxylic acid (the compound is both biologically active against bacterial cells and a putative enzymatic inhibitor of Der GTPase homologue) [Hwang 2012]; ethyl ([2-(2-methoxy-4-((Z)-[1-(4-methylphenyl)-2,4,6-trioxotetrahydropyrimidin-5(2H)-ylidene]methyl)phenoxy)ethyl]sulfanyl)acetate [Hwang 2012]; structure-based design of enzyme Der inhibitors using the X-ray crystal structure of Thermotoga maritima Der, computer-aided pharmacophore modeling. Analysis of the interactions of the inhibitory compounds with the Der GTP-binding site to understand the mechanism of inhibition. No or poor inhibition by 3-[(4Z)-5-hydroxy-3-methyl-4-([5-(2-methyl-5-nitrophenyl)furan-2-yl]methylidene)-4,5-dihydro-1H-pyrazol-1-yl]benzoic acid, 3-[(4Z)-4-([5-(3-acetylphenyl)furan-2-yl]methylidene)-5-hydroxy-3-methyl-4,5-dihydro-1H-pyrazol-1-yl]benzoic acid, 2-((Z)-[3-(4-carboxyphenyl)-4-oxo-2-thioxo-1,3-thiazolidin-5-ylidene]methyl)benzoic acid, (4E)-4-(2-[2-(3-methoxyphenoxy)ethoxy]benzylidene)-1-phenylpyrazolidine-3,5-dione, 3,4-bis([(3,4-dimethylphenoxy)acetyl]amino)benzoic acid, 2-(5,5-dimethyl-3-methylidenehexyl)-1-methyl-5-(3-adamantylbutyl)-3-propylbenzene, and 2-(3-([((2-[2-(dimethylamino)ethyl]-1H-indol-3-yl)methyl)sulfanyl]methyl)-5-methyl-1H-indol-2-yl)-N,N-dimethylethanamine [Hwang 2012]; N-(2-acetylphenyl)-4-([2-(4-chloro-2-methylphenoxy)propanoyl]amino)benzamide (the compound is both biologically active against bacterial cells and a putative enzymatic inhibitor of Der GTPase homologue) [Hwang 2012]
Function in Escherichia coli: physiological function (enzyme Der is an essential and widely conserved GTPase that assists assembly of a large ribosomal subunit in bacteria. Enzyme Der associates specifically with the 50S subunit in a GTP-dependent manner and the cells depleted of GTPase Der accumulate the structurally unstable 50S subunit, which dissociates into an aberrant subunit at a lower Mg2+ concentration. The enzyme Der is an essential and ubiquitous protein in bacteria) [Hwang 2012]
Localisation in Escherichia coli: ribosome (RsgA has the capacity to coexist with mRNA in the ribosome while it promotes dissociation of tRNA from the ribosome) [Kimura 2008]
Subunits in Escherichia coli: Der has a C-terminal KH-like (RNA-binding module-like) domain flanked by two tandemly repeated GTP-binding domains at the N-terminus [Hwang 2012]
Crystal structure in Escherichia coli: Thermotoga maritima crystal structure analysis, PDB ID 1MKY, computer-aided pharmacophore modeling and modeling of GTP and GDP binding to the enzyme, overview [Hwang 2012]
Cloning in Escherichia coli: expressed in Escherichia coli strain BL21(DE3) [Kimura 2008]; recombinant expression of the enzyme in Escherichia coli [Hwang 2012]
Purification in Escherichia coli: DEAE cellulose chromatography, heparin-Sepharose column chromatography, and Q-Sepharose column chromatography [Kimura 2008]
Application in Escherichia coli: drug development (the enzyme Der may be an ideal cellular target against which antibiotics can be developed, lead compounds inhibiting Der GTPase provide scaffolds for the development of antibiotics against antibiotic-resistant pathogenic bacteria) [Hwang 2012]
Natural substrates and products in Rattus norvegicus: GTP + H2O -> GDP + phosphate (small GTPase Rac-1 is a regulator of mesangial cell morphology and thrombospondin-1 expression) [Giehl 2008]; RalA is a critical component in biphasic insulin release from pancreatic beta cells [Lopez 2008]
Substrates and products in Rattus norvegicus: GTP + H2O -> GDP + phosphate (Rnd1 is involved in signaling pathways of neuronal activity-dependent dendritic development) [Ishikawa 2006]
Activators (+) in Rattus norvegicus: guanidine nucleotide exchange protein (activates. Activated Ras then stimulates Raf, mitogen-activatde protein kinase cascades) [Kumei 2007]
Localisation in Rattus norvegicus: RalA localizes independently of intracellular insulin granules [Lopez 2008]
Source tissue in Rattus norvegicus: glomerular epithelial cell (important role for Rho-GTPases in the morphology and function of glomerular epithelial cells. Activation of RhoA appears to be protective against complement-mediated injury) [Zhang 2007a]; mesangial cell (small GTPase Rac-1 is a regulator of mesangial cell morphology and thrombospondin-1 expression) [Giehl 2008]; osteoblast (from femur marrow) [Kumei 2007]; neuron (Rap1 and Rap2 share the ability to suppress synaptic transmission by inhibiting surface expression of alpha-amino-3-hydroxy-5-methylisoxazole-4-propionate receptors containing the glutamate receptor alpha-amino-3-hydroxy-5-methylisoxazole-4-propionate receptor subunit GluR2. Rap1 and Rap2 have overlapping but distinct actions that potentially link the inhibition of synaptic transmission with the retraction of axons and dendrites. Rap2 in particular induced the retraction of axons and dendrites and the loss of spines and excitatory synapses, in a cell type-specific and activity-regulated fashion) [Fu 2007b]; neuron (hippocampal neuron. Rnd1 plays a critical role in neuronal activity-dependent dendritic development in hippocampal neurons. Overexpression of Rnd1 promotes dendritic growth and branching in cultured hippocampal neurons. Suppression of endogenous Rnd1 expression by RNA interference significantly inhibits neuronal activity-dependent dendritic development) [Ishikawa 2006]; INS-1 cell [Lopez 2008]; submandibular gland (Rac1 appears to be important for parenchyma expansion at the beginning of cytodifferentiation, while RhoC, Cdc42 and the inactive phosphorylated form of Rac1 seemed associated with lumen formation and cell polarization in terminal tubules in the developing submandilbular gland) [Crema 2008]
Variants in Rattus norvegicus: AS28N (the mutant significantly inhibits KCl-induced insulin secretion but has no significant effect on glucose/carbachol-and glucose/KCl-induced insulin secretion despite an inhibitory trend) [Lopez 2008]; G23V (RalA mutant with higher affinity for GTP) [Lopez 2008]
Purification in Rattus norvegicus: glutathione-Sepharose bead chromatography [Lopez 2008]
Natural substrates and products in Oryza sativa: GTP + H2O -> GDP + phosphate [Kosami 2014]; interaction site of HsRac1 with p67phox, an essential component of the NADPH oxidase complex [Kosami 2014]
Metals and ions in Oryza sativa: Mg2+ (required) [Kosami 2014]
Function in Oryza sativa: metabolism (Rac/Rop proteins are Rho-type small GTPases that act as molecular switches in plants. They are key components in many major plant signaling pathways, such as innate immunity, pollen tube growth, and root hair formation) [Kosami 2014]; the solvent accessibility values of all residues located in Switch I are for Phe35, Tyr39, Thr42, Val43, Phe44, and Asp45 16, 100, 55, 54, 54, and 69%, respectively [Kosami 2014]; physiological function (Rac/Rop protein OsRac1 plays an important role in regulating the production of reactive oxygen species by the NADPH oxidase OsRbohB during innate immunity. Direct OsRac1-OsRbohB interactions activate NADPH oxidase in plants) [Kosami 2014]
Variants in Oryza sativa: C32S/Q68L (design OsRac1 mutants that display reduced binding to the NADPH oxidase OsRbohB. Tyr39 and Asp45 substitutions suppress ROS production in rice cells, these residues are critical for interaction with and activation of NADPH oxidase OsRbohB) [Kosami 2014]; G19V (the constitutively activated mutant of OsRac1 increases resistance to rice bacterial blight disease and subsequent cell death) [Kosami 2014]; G19V/D38A (site-directed mutagenesis, the Switch I mutant shows unaltered binding with OsRbohB(138-313) compared to the wild-type enzyme) [Kosami 2014]; G19V/D45A (site-directed mutagenesis, the Switch I mutant shows markedly attenuated binding with OsRbohB(138-313) compared to the wild-type enzyme) [Kosami 2014]; G19V/F35A (site-directed mutagenesis, the Switch I mutant shows markedly attenuated binding with OsRbohB(138-313) compared to the wild-type enzyme) [Kosami 2014]; G19V/F44A (site-directed mutagenesis, the Switch I mutant shows moderately reduced binding with OsRbohB(138-313) compared to the wild-type enzyme) [Kosami 2014]; G19V/I40A (site-directed mutagenesis, the Switch I mutant shows slightly attenuated binding with OsRbohB(138-313) compared to the wild-type enzyme) [Kosami 2014]; G19V/P36A (site-directed mutagenesis, the Switch I mutant shows almost unaltered binding with OsRbohB(138-313) compared to the wild-type enzyme) [Kosami 2014]; G19V/P41A (site-directed mutagenesis, the Switch I mutant shows slightly attenuated binding with OsRbohB(138-313) compared to the wild-type enzyme) [Kosami 2014]; G19V/T37A (site-directed mutagenesis, the Switch I mutant shows slightly attenuated binding with OsRbohB(138-313) compared to the wild-type enzyme) [Kosami 2014]; G19V/T42A (site-directed mutagenesis, the Switch I mutant shows markedly attenuated binding with OsRbohB(138-313) compared to the wild-type enzyme) [Kosami 2014]; G19V/V43A (site-directed mutagenesis, the Switch I mutant shows moderately reduced binding with OsRbohB(138-313) compared to the wild-type enzyme) [Kosami 2014]; G19V/Y39A (site-directed mutagenesis, the Switch I mutant shows markedly attenuated binding with OsRbohB(138-313) compared to the wild-type enzyme) [Kosami 2014]; T24N (a dominant-negative mutant of OsRac1 that decrease the resistance reaction to rice bacterial blight disease and subsequent cell death) [Kosami 2014]
pH optimum in Oryza sativa: 7.5 (assay at) [Kosami 2014]
Crystal structure in Oryza sativa: purified recombinant GST-tagged OsRac1 complexed with non-hydrolyzable GTP analogue guanosine 5'-(beta,gamma-imido)triphosphate, sitting-drop vapor-diffusion method, mixing of 0.007 ml of 4 mg/ml protein with 0.007 ml of reservoir solution containing 100mM MES, pH 6.0, and 10-30% PEG 6000, 25% v/v glycerol as a cryoprotectant, X-ray diffraction structure determination and analysis at 1.9 A resolution, molecular replacement [Kosami 2014]
Cloning in Oryza sativa: OsRac1, DNA and amino acid sequence determination and analysis, recombinant expression of N-terminally GST-tagged wild-type and mutant enzymes in Escherichia coli Rosetta (DE3), transient coexpression of OsRac1 andthe NADPH oxidase OsRbohB in Nicotiana benthamiana leaves enhancing ROS production [Kosami 2014]
Purification in Oryza sativa: recombinant N-terminally GST-tagged wild-type and mutant enzymes from Escherichia coli Rosetta (DE3) by glutathione affinity chromatography [Kosami 2014]
Natural substrates and products in Drosophila melanogaster: Rho1 activity is required for proper development of the circular visceral mesoderm upon which the gland migrates, Rho1 GTPase regulates salivary gland invagination by maintaining apical localization of Crumbs, Drosophila atypical protein kinase C and Stardust and that this occurs partially through regulation of Crumbs RNA level and apical localization of the transcript and by inducing apical constriction and cell shape change through Rho-kinase [Xu 2008]; GTP + H2O -> GDP + phosphate [Mavromatakis 2012, Yang 2016]
Inhibitors (-) in Drosophila melanogaster: PlexA (plexins (Plexs) comprise a large family of cell surface receptors for semaphorins (Semas) that function as evolutionarily conserved guidance molecules. Rap GTPase but not Ras GTPase homologs are inactivated by the GAP activity of several vertebrate plexins. GTPase activating protein (GAP) activity for Ras family small GTPases has been implicated in plexin signaling cascades through its RasGAP domain. Neuronal expression of mutant PlexA robustly restores defasciculation defects in PlexA null mutants when the catalytic arginine fingers of the PlexA RasGAP domain critical for GAP activity are disrupted. Deleting the RasGAP domain abolishes the ability of PlexA to rescue the PlexA guidance phenotypes. PlexA-mediated motor axon guidance is dependent on the presence of the PlexA RasGAP domain, but not on its GAP activity toward Ras family small GTPases) [Yang 2016]
Function in Drosophila melanogaster: evolution (the enzyme belongs to the Ras superfamily) [Mavromatakis 2012]; metabolism (photoreceptor R7 is specified by the combined actions of the receptor tyrosine kinase (RTK) and Notch (N) signaling pathways. These pathways interact in a complex manner that includes antagonistic effects on photoreceptor specification and involve the small GTPase Rap. RTK promotes the photoreceptor fate, whereas N inhibits it) [Mavromatakis 2012]; physiological function (requirement for rap gene function in photoreceptor R7, localization of rap gene activity, overview. Overactivity of Ras GTPase activating proteins or underactivity of Ras guanine exchange factors, among other possibilities might account for the limitation in the Ras pathway) [Mavromatakis 2012]; evolution (Drosophila Rap1 is a member of the Ras family of GTPases) [Yang 2016]; malfunction (gain-of-function studies using dominant-negative and constitutively active forms of Rap1 indicate that Rap1 contributes to axonal growth and guidance) [Yang 2016]; physiological function (small GTPase Rap1 plays an important role controlling intersegmental nerve b motor axon guidance during neural development. Rap1 contributes to axonal growth and guidance. Genetic interaction analyses demonstrate that the Sema-1a/PlexA-mediated repulsive guidance function is regulated positively by Rap1. The axon guidance function of Rap1 small GTPase is independent of PlexA Ras GAP activity in Drosophila melanogaster. PlexA-mediated motor axon guidance is dependent on the presence of the PlexA RasGAP domain, but not on its GAP activity toward Ras family small GTPases) [Yang 2016]
Source tissue in Drosophila melanogaster: embryo [Xu 2008]; salivary gland [Xu 2008]; salivary gland epithelium (embryonic) [Xu 2008]; eye (the enzyme is expressed in the R7 photoreceptor, localization study, overview) [Mavromatakis 2012]; photoreceptor cell [Mavromatakis 2012]; nerve [Yang 2016]
Natural substrates and products in Plasmodium falciparum: GTP + H2O -> GDP + phosphate [Kaiser 2015]
Substrates and products in Plasmodium falciparum: no activity with unhydrolyzable GTPgammaS, which is used for association/dissociation and binding analysis [Kaiser 2015]
Metals and ions in Plasmodium falciparum: Mg2+ (required) [Kaiser 2015]
Activators (+) in Plasmodium falciparum: mastoparan (stimulates GTP binding in the presence of Mg2+ and guanine nucleotide exchange, mastoparan mimics the GPCR mode of action) [Kaiser 2015]; Sodium fluoride (stimulates of guanine nucleotide exchange, based on the formation of a fluoroaluminate complex which can pass the membrane and occupy the position next to bound GDP and thus stimulates an active state conformation) [Kaiser 2015]
Function in Plasmodium falciparum: the enzyme has has GTP binding capacity and GTPase activity due to an EngA2 domain present in small Ras-like GTPases [Kaiser 2015]; physiological function (the putitative, Ras-like G-protein might be involved in a non-canonical signaling pathway in Plasmodium falciparum) [Kaiser 2015]
Localisation in Plasmodium falciparum: cytosol (parasite cytosol) [Kaiser 2015]
Source tissue in Plasmodium falciparum: gametocyte [Kaiser 2015]; transcript levels and expression of the enzyme are significantly increased in the erythrocytic phase in particular during schizont and gametocyte formation [Kaiser 2015]; schizont [Kaiser 2015]; trophozoite (low content in late trophozoites, very low in early trophozoites) [Kaiser 2015]
Molecular weight in Plasmodium falciparum: 108570 Da (sequence calculation) [Kaiser 2015]
pI in Plasmodium falciparum: 8.68 (sequence calculation) [Kaiser 2015]
Stability in Plasmodium falciparum: the purified recombinant His6-tagged enzyme is stable only for 3.5 hours [Kaiser 2015]
Cloning in Plasmodium falciparum: gene PfG, DNA and amino acid sequence determination and analysis, sequence comparisons and phylogenetic tree, RT-PCR enzyme expression analysis, recombinant expression of His6-tagged enzyme in Escherichia coli strain Rosetta, subcloning in Escherichia coli strain NEB 5-alpha [Kaiser 2015]
Purification in Plasmodium falciparum: recombinant His6-tagged enzyme from Escherichia coli strain Rosetta by nickel affinity chromatography and blue native PAGE [Kaiser 2015]

Enzyme: EC 3.6.5.2: small monomeric GTPase.
Protein in Arabidopsis thaliana: studied in [Zhao 2006, Kevei 2007, Zhang 2007b, Shen 2008, Speth 2009]; TOC33 (O23680) [Koenig 2008]
Names used in Arabidopsis thaliana: Ran [Zhao 2006]; small GTPase LIP1 [Kevei 2007]; AtRopGEF12 [Zhang 2007b]; GTPase Toc33 [Koenig 2008]; GTPase [Shen 2008]; Pra2 [Shen 2008]; Pra3 [Shen 2008]; small G protein [Shen 2008]; RabE [Speth 2009]; RabE1d (isoform) [Speth 2009]
Protein in Fusarium graminearum: A0A098DKM1, A0A098E0E9, A0A2H3FHS0, A0A2H3GRH7, I1R9M1, GEM1 (Q4I2W2) (A0A098DKM1: isozyme FgRHO4; Rho GTPase isozyme FgRHO4; A0A098E0E9: isozyme FgRHO2; Rho GTPase isozyme FgRHO2; A0A2H3FHS0: isozyme FgRac1; Rho GTPase isozyme FgRac1; A0A2H3GRH7: isozyme FgRHO3; Rho GTPase isozyme FgRHO3; I1R9M1: isozyme FgCdc42; Rho GTPase isozyme FgCdc42; GEM1 (Q4I2W2): isozyme FgRHO1; Rho GTPase isozyme FgRHO1) [Zhang 2013]
Names used in Fusarium graminearum: FgCdc42 [Zhang 2013]; FgRac1 [Zhang 2013]; FgRHO1 [Zhang 2013]; FgRHO2 [Zhang 2013]; FgRHO3 [Zhang 2013]; FgRHO4 [Zhang 2013]; Rho family small GTPase [Zhang 2013]; Rho GTPase [Zhang 2013]
Protein in Escherichia coli: EF-Tu [Bourne 1991]; studied in [Kimura 2008]; der (P0A6P5) [Hwang 2012]
Names used in Escherichia coli: EF-Tu [Bourne 1991]; ribosome-small-subunit-dependent GTPase A [Kimura 2008]; RsgA [Kimura 2008]; YjeQ [Kimura 2008]; Der [Hwang 2012]; Der GTPase [Hwang 2012]; double Era-like protein [Hwang 2012]
Protein in Rattus norvegicus: studied in [Zhang 2007a, Giehl 2008, Kumei 2007, Fu 2007b, Ishikawa 2006, Lopez 2008, Crema 2008]
Names used in Rattus norvegicus: Rho-GTPase [Zhang 2007a]; small GTPase Rac-1 [Giehl 2008]; small GTPase Ras [Kumei 2007]; Rap1 small GTPase [Fu 2007b]; Rap2 small GTPase [Fu 2007b]; small GTPase Rnd1 [Ishikawa 2006]; RalA [Lopez 2008]; Cdc42 [Crema 2008]; Rac1 [Crema 2008]; RhoA [Crema 2008]; RhoB [Crema 2008]; RhoC [Crema 2008]; small Rho GTPase [Crema 2008]
Protein in Oryza sativa: RAC1 (Q9SSX0) [Kosami 2014]
Names used in Oryza sativa: OsRac1 [Kosami 2014]; Rho-type small GTPase [Kosami 2014]; small GTPase [Kosami 2014]
Protein in Drosophila melanogaster: studied in [Xu 2008]; Rap1 (P08645) [Mavromatakis 2012, Yang 2016]
Names used in Drosophila melanogaster: Rho GTPase [Xu 2008]; Rho1 [Xu 2008]; RAP [Mavromatakis 2012]; small GTPase [Mavromatakis 2012, Yang 2016]; Rap GTPase [Yang 2016]; Rap1 [Yang 2016]
Protein in Plasmodium falciparum: PF3D7_0313500 (O77338) [Kaiser 2015]
Names used in Plasmodium falciparum: non-canonical Ras-like G protein [Kaiser 2015]; PfG [Kaiser 2015]; Ras-like G-protein [Kaiser 2015]; Ras-like GTpase [Kaiser 2015]

References:
[Bourne 1991] Bourne, H.R.; Sanders, D.A.; McCormick, F. The GTPase superfamily: conserved structure and molecular mechanism (1991), Nature, 349, 117-127.
[Zhao 2006] Zhao, Q.; Leung, S.; Corbett, A.H.; Meier, I. Identification and characterization of the Arabidopsis orthologs of nuclear transport factor 2, the nuclear import factor of ran (2006), Plant Physiol., 140, 869-878.
[Zhang 2007a] Zhang, H.; Cybulsky, A.V.; Aoudjit, L.; Zhu, J.; Li, H.; Lamarche-Vane, N.; Takano, T. Role of Rho-GTPases in complement-mediated glomerular epithelial cell injury (2007), Am. J. Physiol. Renal Physiol., 293, F148-F156.
[Giehl 2008] Giehl, K.; Graness, A.; Goppelt-Struebe, M. The small GTPase Rac-1 is a regulator of mesangial cell morphology and thrombospondin-1 expression (2008), Am. J. Physiol. Renal Physiol., 294, F407-F413.
[Kumei 2007] Kumei, Y.; Shimokawa, H.; Ohya, K.; Katano, H.; Akiyama, H.; Hirano, M.; Morita, S. Small GTPase Ras and Rho expression in rat osteoblasts during spaceflight (2007), Ann. N. Y. Acad. Sci., 1095, 292-299.
[Kevei 2007] Kevei, E.; Gyula, P.; Feher, B.; Toth, R.; Viczian, A.; Kircher, S.; Rea, D.; Dorjgotov, D.; Schaefer, E.; Millar, A.J.; Kozma-Bognar, L.; Nagy, F. Arabidopsis thaliana circadian clock is regulated by the small GTPase LIP1 (2007), Curr. Biol., 17, 1456-1464.
[Fu 2007b] Fu, Z.; Lee, S.H.; Simonetta, A.; Hansen, J.; Sheng, M.; Pak, D.T. Differential roles of Rap1 and Rap2 small GTPases in neurite retraction and synapse elimination in hippocampal spiny neurons (2007), J. Neurochem., 100, 118-131.
[Ishikawa 2006] Ishikawa, Y.; Katoh, H.; Negishi, M. Small GTPase Rnd1 is involved in neuronal activity-dependent dendritic development in hippocampal neurons (2006), Neurosci. Lett., 400, 218-223.
[Zhang 2007b] Zhang, Y.; McCormick, S. A distinct mechanism regulating a pollen-specific guanine nucleotide exchange factor for the small GTPase Rop in Arabidopsis thaliana (2007), Proc. Natl. Acad. Sci. USA, 104, 18830-18835.
[Koenig 2008] Koenig, P.; Oreb, M.; Hoefle, A.; Kaltofen, S.; Rippe, K.; Sinning, I.; Schleiff, E.; Tews, I. The GTPase cycle of the chloroplast import receptors Toc33/Toc34: implications from monomeric and dimeric structures (2008), Structure, 16, 585-596.
[Shen 2008] Shen, Y.; Han, Y.J.; Kim, J.I.; Song, P.S. Arabidopsis nucleoside diphosphate kinase-2 as a plant GTPase activating protein (2008), BMB Rep., 41, 645-650.
[Xu 2008] Xu, N.; Keung, B.; Myat, M.M. Rho GTPase controls invagination and cohesive migration of the Drosophila salivary gland through Crumbs and Rho-kinase (2008), Dev. Biol., 321, 88-100.
[Lopez 2008] Lopez, J.A.; Kwan, E.P.; Xie, L.; He, Y.; James, D.E.; Gaisano, H.Y. The RalA GTPase is a central regulator of insulin exocytosis from pancreatic islet beta cells (2008), J. Biol. Chem., 283, 17939-17945.
[Kimura 2008] Kimura, T.; Takagi, K.; Hirata, Y.; Hase, Y.; Muto, A.; Himeno, H. Ribosome-small-subunit-dependent GTPase interacts with tRNA-binding sites on the ribosome (2008), J. Mol. Biol., 381, 467-477.
[Crema 2008] Crema, V.O.; Fossati, A.C.; Hamassaki, D.E.; Santos, M.F. Distribution of small Rho GTPases in the developing rat submandibular gland (2008), J. Mol. Histol., 39, 519-525.
[Speth 2009] Speth, E.B.; Imboden, L.; Hauck, P.; He, S.Y. Subcellular localization and functional analysis of the Arabidopsis GTPase RabE (2009), Plant Physiol., 149, 1824-1837.
[Zhang 2013] Zhang, C.; Wang, Y.; Wang, J.; Zhai, Z.; Zhang, L.; Zheng, W.; Zheng, W.; Yu, W.; Zhou, J.; Lu, G.; Shim, W.B.; Wang, Z. Functional characterization of Rho family small GTPases in Fusarium graminearum (2013), Fungal Genet. Biol., 61, 90-99.
[Hwang 2012] Hwang, J.; Tseitin, V.; Ramnarayan, K.; Shenderovich, M.D.; Inouye, M. Structure-based design and screening of inhibitors for an essential bacterial GTPase, Der (2012), J. Antibiot., 65, 237-243.
[Kosami 2014] Kosami, K.; Ohki, I.; Nagano, M.; Furuita, K.; Sugiki, T.; Kawano, Y.; Kawasaki, T.; Fujiwara, T.; Nakagawa, A.; Shimamoto, K.; Kojima, C. The crystal structure of the plant small GTPase OsRac1 reveals its mode of binding to NADPH oxidase (2014), J. Biol. Chem., 289, 28569-28578.
[Mavromatakis 2012] Mavromatakis, Y.E.; Tomlinson, A. The role of the small GTPase Rap in Drosophila R7 photoreceptor specification (2012), Proc. Natl. Acad. Sci. USA, 109, 3844-3849.
[Yang 2016] Yang, D.; Roh, S.; Jeong, S. The axon guidance function of Rap1 small GTPase is independent of PlexA RasGAP activity in Drosophila (2016), Dev. Biol., 418, 258-267 .
[Kaiser 2015] Kaiser, A.; Langer, B.; Przyborski, J.; Kersting, D.; Krueger, M. A putative non-canonical Ras-like GTPase from P. falciparum chemical properties and characterization of the protein (2015), PLoS ONE, 10, e0140994 .